ESCO1: pathway-derived functional interactions
Reactome functional interaction network. Organism: Homo sapiens.

ESCO1 acts on [catalysis] PDS5A, PDS5B, RAD21, SMC1A, SMC3, STAG1, STAG2, WAPL.